A biosynthetic gene cluster
Organism: Penicillium crustosum (NCBI taxon 36656)
Biosynthetic class: PKS; NRPS, Type I
Locus: MK360919.1, positions 1-33648. Evidence linking the locus to the compound: Heterologous expression; Enzymatic assays
Annotation: completeness unknown, quality questionable.

Genes, in cluster order
- QBK15049.1: PKS-NRPS hybrid TraA. predicted role: biosynthetic; domain order PKS_KS(Iterative-KS) - PKS_AT - PKS_DH - cMT - PKS_KR - PKS_PP - Condensation_LCL - AMP-binding - PCP - TD
- QBK15050.1: cytochrome P450 TraB. predicted role: biosynthetic, additional; domains p450
- QBK15051.1: hypothetical protein TraC
- QBK15052.1: NAD(P)H dehydrogenase TraD
- QBK15053.1: hypothetical protein TraE
- QBK15054.1: major facilitator TraF. predicted role: transport
- QBK15055.1: enoyl reductase TraG. predicted role: biosynthetic, additional; domain order PKS_ER
- QBK15056.1: FeII/2-oxoglutarate-dependent oxygenase TraH. predicted role: biosynthetic, additional; domains 2OG-FeII_Oxy

Assembly line
Module Unk01 on QBK15049.1 (NRPS type1): adenylation selecting malic acid [Structure-based inference; Feeding study]

References: PMID 30811183

This cluster makes terrestric acid (MIBiG BGC0002197).

Compounds
- terrestric acid: SMILES CC[C@H]1CC/C(=C\2/C(=O)[C@H](OC2=O)C)/O1; database ids npatlas:NPA017711